L-methionine biosynthesis via de novo pathway in Shewanella loihica (strain ATCC BAA-1088 / PV-4)

Class: Amino-acid biosynthesis

Sub-pathway: O-succinyl-L-homoserine from L-homoserine
Step 1 of 1: Homoserine O-succinyltransferase, gene metAS (Shew_2551), UniProt A3QG19, EC 2.3.1.46
  L-homoserine + succinyl-CoA = O-succinyl-L-homoserine + CoA [RHEA:22008]
  Location: Cytoplasm
  Evidence for the pathway: by sequence model
